Curated chemical-gene interactions, Comparative Toxicogenomics Database
Organism: Rattus norvegicus

The compound results in increased expression of mRNA:
- Akr1b15, Atf3, Ccl3, Cryab, Cxcl2, Gadd45a, Gdf15, Hsp90aa1, Hspa4l, Hspb1, Jun, Nrip3, Osgin1, Serpine1, Sqstm1, Zfand2a (PMID 20830808)
- Ager, Gclc, Gclm, Gfap, Hmox1, Il1b, Il6, Nfe2l2, Nfkb1, Nlrp3, Nqo1, Stat3, Tnf (PMID 35121005)
- Psmb5 (PMID 20213465)

The compound results in increased expression of protein:
- Atf3, Ccl3, Cebpb, Cxcl2, Ddit3, Jun (PMID 20830808)
- Map1lc3a, Sqstm1 (PMID 40112248)
- Tlr4 (PMID 35121005)

The compound results in decreased expression of protein:
- Ctsb, Ctsd, Ctsg, Lamp1 (PMID 40112248)
- Cat, Creb1, Sirt1 (PMID 35121005)
- Egr2, Mpz (PMID 20830808)

The compound results in decreased expression of mRNA:
- Egr2, Mpz, Sox10 (PMID 20830808)

The compound results in increased phosphorylation of protein:
- Mapk8 (PMID 38010754)

Interactions in context:
- Berberine inhibits the reaction [the compound results in increased expression of AGER mRNA] (PMID 35121005)
- Berberine inhibits the reaction [the compound results in decreased expression of CAT protein] (PMID 35121005)
- Berberine inhibits the reaction [the compound results in decreased expression of CREB1 protein] (PMID 35121005)
- Gallic Acid inhibits the reaction [the compound results in decreased expression of CTSB protein] (PMID 40112248)
- Gallic Acid inhibits the reaction [the compound results in decreased expression of CTSD protein] (PMID 40112248)
- Gallic Acid inhibits the reaction [the compound results in decreased expression of CTSG protein] (PMID 40112248)
- Berberine inhibits the reaction [the compound results in increased expression of GCLC mRNA] (PMID 35121005)
- Berberine inhibits the reaction [the compound results in increased expression of GCLM mRNA] (PMID 35121005)
- Berberine inhibits the reaction [the compound results in increased expression of GFAP mRNA] (PMID 35121005)
- the compound inhibits the reaction [Doxorubicin results in increased expression of H2AX protein] (PMID 17875725)
- the compound inhibits the reaction [Etoposide results in increased expression of H2AX protein] (PMID 17875725)
- Berberine inhibits the reaction [the compound results in increased expression of HMOX1 mRNA] (PMID 35121005)
- Berberine inhibits the reaction [the compound results in increased expression of IL1B mRNA] (PMID 35121005)
- Berberine inhibits the reaction [the compound results in increased expression of IL6 mRNA] (PMID 35121005)
- Gallic Acid inhibits the reaction [the compound results in decreased expression of LAMP1 protein] (PMID 40112248)
- Gallic Acid inhibits the reaction [the compound results in increased expression of MAP1LC3A protein] (PMID 40112248)
- evodiamine inhibits the reaction [the compound results in increased phosphorylation of MAPK8 protein] (PMID 38010754)
- Berberine inhibits the reaction [the compound results in increased expression of NFE2L2 mRNA] (PMID 35121005)
- Berberine inhibits the reaction [the compound results in increased expression of NFKB1 mRNA] (PMID 35121005)
- Berberine inhibits the reaction [the compound results in increased expression of NLRP3 mRNA] (PMID 35121005)
- Berberine inhibits the reaction [the compound results in increased expression of NQO1 mRNA] (PMID 35121005)
- Berberine inhibits the reaction [the compound results in decreased expression of SIRT1 protein] (PMID 35121005)
- the compound inhibits the reaction [Lidocaine results in decreased expression of SIRT1 protein] (PMID 32228195)
- Gallic Acid inhibits the reaction [the compound results in increased expression of SQSTM1 protein] (PMID 40112248)
- Berberine inhibits the reaction [the compound results in increased expression of STAT3 mRNA] (PMID 35121005)
- the compound results in increased phosphorylation of and affects the localization of TFEB protein (PMID 40112248)
- Gallic Acid inhibits the reaction [the compound results in increased phosphorylation of and affects the localization of TFEB protein] (PMID 40112248)
- Berberine inhibits the reaction [the compound results in increased expression of TLR4 protein] (PMID 35121005)
- Berberine inhibits the reaction [the compound results in increased expression of TNF mRNA] (PMID 35121005)
- the compound inhibits the reaction [4,4'-(1,2-dimethyl-1,2-ethanediyl)bis-2,6-piperazinedione results in increased degradation of and results in decreased expression of TOP2B protein] (PMID 17875725)
- the compound inhibits the reaction [Razoxane results in increased degradation of and results in decreased expression of TOP2B protein] (PMID 17875725)

Effects on cell and tissue processes:
- the compound results in decreased autophagy, in Schwann Cells, Cell Line (PMID 40112248)
- Gallic Acid inhibits the reaction [the compound results in decreased autophagy], in Schwann Cells, Cell Line (PMID 40112248)
- Anisomycin inhibits the reaction [evodiamine inhibits the reaction [the compound results in decreased cell population proliferation]], in Ganglia, Spinal, Neurons (PMID 38010754)
- Anisomycin inhibits the reaction [evodiamine inhibits the reaction [the compound results in decreased cell population proliferation]], in Schwann Cells, Cell Line, Transformed (PMID 38010754)
- the compound results in decreased cell population proliferation, in Ganglia, Spinal, Neurons (PMID 38010754)
- the compound results in decreased cell population proliferation, in Schwann Cells, Cell Line, Transformed (PMID 38010754)
- evodiamine inhibits the reaction [the compound results in decreased cell population proliferation], in Ganglia, Spinal, Neurons (PMID 38010754)
- evodiamine inhibits the reaction [the compound results in decreased cell population proliferation], in Schwann Cells, Cell Line, Transformed (PMID 38010754)
- Anisomycin inhibits the reaction [evodiamine inhibits the reaction [[the compound affects cellular iron ion homeostasis] which results in increased abundance of Iron]], in Ganglia, Spinal, Neurons (PMID 38010754)
- Anisomycin inhibits the reaction [evodiamine inhibits the reaction [[the compound affects cellular iron ion homeostasis] which results in increased abundance of Iron]], in Schwann Cells, Cell Line, Transformed (PMID 38010754)
- the compound affects cellular iron ion homeostasis, in Ganglia, Spinal, Neurons (PMID 38010754)
- the compound affects cellular iron ion homeostasis, in Schwann Cells, Cell Line, Transformed (PMID 38010754)
- [the compound affects cellular iron ion homeostasis] which results in increased abundance of Iron, in Ganglia, Spinal, Neurons (PMID 38010754)
- [the compound affects cellular iron ion homeostasis] which results in increased abundance of Iron, in Schwann Cells, Cell Line, Transformed (PMID 38010754)
- evodiamine inhibits the reaction [[the compound affects cellular iron ion homeostasis] which results in increased abundance of Iron], in Ganglia, Spinal, Neurons (PMID 38010754)
- evodiamine inhibits the reaction [[the compound affects cellular iron ion homeostasis] which results in increased abundance of Iron], in Schwann Cells, Cell Line, Transformed (PMID 38010754)
- the compound results in decreased cellular metabolic process, in Ganglia, Spinal, Neurons (PMID 38010754)
- the compound results in decreased cellular metabolic process, in Schwann Cells, Cell Line, Transformed (PMID 38010754)
- evodiamine inhibits the reaction [the compound results in decreased cellular metabolic process], in Ganglia, Spinal, Neurons (PMID 38010754)
- evodiamine inhibits the reaction [the compound results in decreased cellular metabolic process], in Schwann Cells, Cell Line, Transformed (PMID 38010754)
- Anisomycin inhibits the reaction [evodiamine inhibits the reaction [[the compound results in increased detection of oxidative stress] which results in decreased abundance of Glutathione]], in Ganglia, Spinal, Neurons (PMID 38010754)
- Anisomycin inhibits the reaction [evodiamine inhibits the reaction [[the compound results in increased detection of oxidative stress] which results in decreased abundance of Glutathione]], in Schwann Cells, Cell Line, Transformed (PMID 38010754)
- Anisomycin inhibits the reaction [evodiamine inhibits the reaction [[the compound results in increased detection of oxidative stress] which results in increased abundance of Malondialdehyde]], in Ganglia, Spinal, Neurons (PMID 38010754)
- Anisomycin inhibits the reaction [evodiamine inhibits the reaction [[the compound results in increased detection of oxidative stress] which results in increased abundance of Malondialdehyde]], in Schwann Cells, Cell Line, Transformed (PMID 38010754)
- Anisomycin inhibits the reaction [evodiamine inhibits the reaction [[the compound results in increased detection of oxidative stress] which results in increased abundance of Reactive Oxygen Species]], in Ganglia, Spinal, Neurons (PMID 38010754)
- Anisomycin inhibits the reaction [evodiamine inhibits the reaction [[the compound results in increased detection of oxidative stress] which results in increased abundance of Reactive Oxygen Species]], in Schwann Cells, Cell Line, Transformed (PMID 38010754)
- the compound results in increased detection of oxidative stress, in Ganglia, Spinal, Neurons (PMID 38010754)
- the compound results in increased detection of oxidative stress, in Schwann Cells, Cell Line, Transformed (PMID 38010754)
- [the compound results in increased detection of oxidative stress] which results in decreased abundance of Glutathione, in Ganglia, Spinal, Neurons (PMID 38010754)
- [the compound results in increased detection of oxidative stress] which results in decreased abundance of Glutathione, in Schwann Cells, Cell Line, Transformed (PMID 38010754)
- [the compound results in increased detection of oxidative stress] which results in increased abundance of Malondialdehyde, in Ganglia, Spinal, Neurons (PMID 38010754)
- [the compound results in increased detection of oxidative stress] which results in increased abundance of Malondialdehyde, in Schwann Cells, Cell Line, Transformed (PMID 38010754)
- [the compound results in increased detection of oxidative stress] which results in increased abundance of Reactive Oxygen Species, in Ganglia, Spinal, Neurons (PMID 38010754)
- [the compound results in increased detection of oxidative stress] which results in increased abundance of Reactive Oxygen Species, in Schwann Cells, Cell Line, Transformed (PMID 38010754)
- evodiamine inhibits the reaction [[the compound results in increased detection of oxidative stress] which results in decreased abundance of Glutathione], in Ganglia, Spinal, Neurons (PMID 38010754)
- evodiamine inhibits the reaction [[the compound results in increased detection of oxidative stress] which results in decreased abundance of Glutathione], in Schwann Cells, Cell Line, Transformed (PMID 38010754)
- evodiamine inhibits the reaction [[the compound results in increased detection of oxidative stress] which results in increased abundance of Malondialdehyde], in Ganglia, Spinal, Neurons (PMID 38010754)
- evodiamine inhibits the reaction [[the compound results in increased detection of oxidative stress] which results in increased abundance of Malondialdehyde], in Schwann Cells, Cell Line, Transformed (PMID 38010754)
- evodiamine inhibits the reaction [[the compound results in increased detection of oxidative stress] which results in increased abundance of Reactive Oxygen Species], in Ganglia, Spinal, Neurons (PMID 38010754)
- evodiamine inhibits the reaction [[the compound results in increased detection of oxidative stress] which results in increased abundance of Reactive Oxygen Species], in Schwann Cells, Cell Line, Transformed (PMID 38010754)
- Anisomycin inhibits the reaction [evodiamine inhibits the reaction [the compound results in increased ferroptosis]], in Ganglia, Spinal, Neurons (PMID 38010754)
- Anisomycin inhibits the reaction [evodiamine inhibits the reaction [the compound results in increased ferroptosis]], in Schwann Cells, Cell Line, Transformed (PMID 38010754)
- the compound results in increased ferroptosis, in Ganglia, Spinal, Neurons (PMID 38010754)
- the compound results in increased ferroptosis, in Schwann Cells, Cell Line, Transformed (PMID 38010754)
- evodiamine inhibits the reaction [the compound results in increased ferroptosis], in Ganglia, Spinal, Neurons (PMID 38010754)
- evodiamine inhibits the reaction [the compound results in increased ferroptosis], in Schwann Cells, Cell Line, Transformed (PMID 38010754)
- Berberine inhibits the reaction [the compound results in increased glutathione metabolic process], in Spinal Cord (PMID 35121005)
- Berberine inhibits the reaction [the compound results in increased glutathione metabolic process], in Sciatic Nerve (PMID 35121005)
- Berberine inhibits the reaction [[the compound results in increased glutathione metabolic process] which results in decreased abundance of Glutathione], in Spinal Cord (PMID 35121005)
- Berberine inhibits the reaction [[the compound results in increased glutathione metabolic process] which results in decreased abundance of Glutathione], in Sciatic Nerve (PMID 35121005)
- the compound results in increased glutathione metabolic process, in Spinal Cord (PMID 35121005)
- the compound results in increased glutathione metabolic process, in Sciatic Nerve (PMID 35121005)
- [the compound results in increased glutathione metabolic process] which results in decreased abundance of Glutathione, in Spinal Cord (PMID 35121005)
- [the compound results in increased glutathione metabolic process] which results in decreased abundance of Glutathione, in Sciatic Nerve (PMID 35121005)
- Berberine inhibits the reaction [the compound results in increased lipid oxidation], in Spinal Cord (PMID 35121005)
- Berberine inhibits the reaction [the compound results in increased lipid oxidation], in Sciatic Nerve (PMID 35121005)
- Berberine inhibits the reaction [[the compound results in increased lipid oxidation] which results in increased abundance of Malondialdehyde], in Spinal Cord (PMID 35121005)
- Berberine inhibits the reaction [[the compound results in increased lipid oxidation] which results in increased abundance of Malondialdehyde], in Sciatic Nerve (PMID 35121005)
- the compound results in increased lipid oxidation, in Spinal Cord (PMID 35121005)
- the compound results in increased lipid oxidation, in Sciatic Nerve (PMID 35121005)
- [the compound results in increased lipid oxidation] which results in increased abundance of Malondialdehyde, in Spinal Cord (PMID 35121005)
- [the compound results in increased lipid oxidation] which results in increased abundance of Malondialdehyde, in Sciatic Nerve (PMID 35121005)
- [the compound results in decreased lysosome organization] which results in decreased lysosome, in Schwann Cells, Cell Line, Lysosomes (PMID 40112248)
- Gallic Acid inhibits the reaction [[the compound results in decreased lysosome organization] which results in decreased lysosome], in Schwann Cells, Cell Line, Lysosomes (PMID 40112248)
- Berberine inhibits the reaction [the compound results in increased negative regulation of glutathione peroxidase activity], in Spinal Cord (PMID 35121005)
- Berberine inhibits the reaction [the compound results in increased negative regulation of glutathione peroxidase activity], in Sciatic Nerve (PMID 35121005)
- the compound results in increased negative regulation of glutathione peroxidase activity, in Spinal Cord (PMID 35121005)
- the compound results in increased negative regulation of glutathione peroxidase activity, in Sciatic Nerve (PMID 35121005)
- the compound results in increased negative regulation of neuron projection development, in Ganglia, Spinal, Cells, Cultured (PMID 28115644)
- Berberine inhibits the reaction [the compound results in increased negative regulation of superoxide dismutase activity], in Spinal Cord (PMID 35121005)
- Berberine inhibits the reaction [the compound results in increased negative regulation of superoxide dismutase activity], in Sciatic Nerve (PMID 35121005)
- the compound results in increased negative regulation of superoxide dismutase activity, in Spinal Cord (PMID 35121005)
- the compound results in increased negative regulation of superoxide dismutase activity, in Sciatic Nerve (PMID 35121005)
- the compound affects regulation of lysosomal lumen pH, in Schwann Cells, Cell Line, Lysosomes (PMID 40112248)
- Gallic Acid inhibits the reaction [the compound affects regulation of lysosomal lumen pH], in Schwann Cells, Cell Line, Lysosomes (PMID 40112248)

Compound: Bortezomib (MeSH D000069286)
